# aralkylamine dehydrogenase heavy chain
KEGG ortholog K13372
Symbol: aauB
EC: 1.4.9.2

Reactions catalysed:
* Tyramine + H2O + Oxygen <=> 4-Hydroxyphenylacetaldehyde + Ammonia + Hydrogen peroxide (R02382)
* Phenethylamine + H2O + Acceptor <=> Phenylacetaldehyde + Ammonia + Reduced acceptor (R02612)
* Dopamine + H2O + Oxygen <=> 3,4-Dihydroxyphenylacetaldehyde + Ammonia + Hydrogen peroxide (R04300)

Pathways:
* Tyrosine metabolism (map00350)
* Phenylalanine metabolism (map00360)
* Isoquinoline alkaloid biosynthesis (map00950)
* Metabolic pathways (map01100)
* Biosynthesis of secondary metabolites (map01110)

Functional classification:
* Enzymes > 1. Oxidoreductases > 1.4  Acting on the CH-NH2 group of donors > 1.4.9  With a copper protein as acceptor > 1.4.9.2  aralkylamine dehydrogenase (azurin)

Cross-references:
* RN: R02382 R02612 R04300
* GO: 0030059

References:
* Govindaraj S et al. Aromatic amine dehydrogenase, a second tryptophan tryptophylquinone enzyme. J Bacteriol 176:2922-9 (1994) PMID:8188594
